spermidine biosynthesis I

Organism: Escherichia coli K-12 MG1655
Source: EcoCyc 27.1

Reactions in order:
1. S-adenosyl-L-methionine + H+ => CO2 + S-adenosyl 3-(methylthio)propylamine (EC 4.1.1.50; SAMDECARB-RXN)
   enzyme: S-adenosylmethionine decarboxylase, encoded by speD (b0120); cofactors: a pyruvoyl cofactor, Mg2+; activated by Mn2+, Ca2+, Fe2+, Al3+, Co2+, Fe3+, Li+; inhibited by S-adenosyl 3-(methylthio)propylamine (competitive), ethylglyoxalbis(guanylhydrazone) (competitive), 5'-(aminoiminomethyl)amino-5'-deoxyadenosine, 9-[6(S),9-diamino-5,6,7,8,9-pentadeoxy-β-D-ribo-nonafuranosyl]-9H-purin-6-amine, 9-[6(RS)-8-diamino-5,6,7,8-tetradeoxy-β-D-ribo-octofuranosyl]-9H-purin-6-amine, methylglyoxalbis(guanylhydrazone) (competitive), Zn2+, phenylhydrazine, spermidine, 5'-(dimethylsulfonio)-5'-deoxyadenosine (competitive), 5'-[(3-aminopropyl)-amino]-5'-deoxyadenosine, cyanoborohydride, borohydride, 5'-[(3-aminopropyl)methylamino]-5'-deoxyadenosine, 9-[6(RS)-C-carboxamido-5,6,7-trideoxy-β-D-ribo-octofuranosyl]-9H-purin-6-amine, S-adenosyl 3-(methylthio)propylamine, 5'-(dimethylsulfonio)-5'-deoxyadenosine, ethylglyoxalbis(guanylhydrazone), 5'-amino-5'-deoxyadenosine; Km S-adenosyl-L-methionine 200 µM, S-adenosyl-L-methionine 60 µM; kcat S-adenosyl-L-methionine 3.83333 /s; evidence: experimental, PMID 348695, 6749853, 3091070, 3322380, 3290196, 17567041. Note: The enzyme was activated by cations of varying charge and ionic radius. In addition to those listed here, the divalent ions of the lanthanides terbium, europium and gadolinium were also activators. Na+, K+, Cu2+ and Ni2+ were not activators and Zn2+ was a potent inhibitor [PMID 17567041].  A number of nucleosides related to S-adenosylmethionine were tested as potential aminopropyltransferase inhibitors of both the E. coli and rat prostate adenosylmethionine decarboxylases. Differences were found between the bacterial and mammalian enzymes. The most potent inhibitor was 5'-(dimethylsulfonio)-5'-deoxyadenosine (dimethyl(5'-adenosyl)sulfonium) for both enzymes. 5'-amino-5'-deoxyadenosine showed only 2% inhibition of the E. coli enzyme at 1 mM [PMID 3091070].  The E. coli enzyme was first purified from E. coli W [PMID 4909563, 7009611]; some inhibitor studies were done with enzyme from E. coli B [PMID 6351843].
2. putrescine + S-adenosyl 3-(methylthio)propylamine => H+ + spermidine + S-methyl-5'-thioadenosine (EC 2.5.1.16; SPERMIDINESYN-RXN)
   enzyme: spermidine synthase, encoded by speE (b0121); inhibited by dicyclohexylamine, S-adenosyl-1,8-diamino-3-thiooctane, p-hydroxymercuribenzoate, N-ethylmaleimide, spermidine, S-methyl-5'-thioadenosine; Km S-adenosyl 3-(methylthio)propylamine 85 µM, putrescine 78 µM; evidence: experimental, PMID 3526348, 23001854. Note: Purification of the enzyme was initially reported from E. coli W [PMID 4572733, 6993485].  Spermidine synthase activity was demonstrated after overexpression of plasmid-borne speE in a Δ(speE-speD) mutant [PMID 3526348].  Inhibition of this enzyme by S-adenosyl-1,8-diamino-3-thiooctane and dicyclohexylamine was studied in an Escherichia coli strain designated Merrell Research Center 59 [PMID 6406265].

Genes (2): speD, speE

Identifier: BSUBPOLYAMSYN-PWY
Synonyms: arginine degradation to spermidine; spermidine biosynthesis
Pathway class: Spermidine Biosynthesis
Part of: superpathway of polyamine biosynthesis I
Linked pathways: putrescine -> transport of putresince -> putrescine/spermidine ABC transporter -> putrescine biosynthesis I -> putrescine biosynthesis III
Evidence: experimental

Summary:
General Background

Polyamines (the most common of which are putrescine, spermidine and spermine) are a group of positively charged organic polycations that are involved in many biological processes including binding to nucleic acids, stabilizing membranes, and stimulating several enzymes [PMID 3157043, 4873311, 1409623, 2185470]. Putrescine and spermidine are found in all domains of life and are the major polyamines in bacteria. Spermine is found mostly in eukaryotes. While polyamines are essential for normal cell growth, their specific molecular functions in vivo remain poorly understood [PMID 3157043]. Polyamines have been proposed to stimulate cell growth in Escherichia coli through stimulation of protein synthesis (reviewed in [PMID 16428314]. In E. coli deletion of all genes involved in polyamine biosynthesis resulted in a 40-50% reduced growth rate in amine-free medium under aerobic conditions, although polyamines were required for growth of this strain under strictly anaerobic conditions [PMID 19542271]. Studies of an Escherichia coli polyamine-deficient strain showed that spermidine, as well as putrescine, plays a role as an extracellular signaling molecule in the induction of swarming and that induction is dependent on the spermidine preferential ABC transporter (PotABCD) [PMID 20051267].

About This Pathway

Spermidine is formed by the addition of a propylamine moiety to putrescine, catalyzed by an aminopropyltransferase termed spermidine synthase, the the product of gene speE (reviewed in [PMID 16432742]). The source of the propylamine group is decarboxylated S-adenosyl-L-methionine (S-adenosyl-L-methioninamine) which is produced by the action of the pyruvoyl-containing enzyme adenosylmethionine decarboxylase. The other product of the aminopropyltransferase reaction is S-methyl-5'-thioadenosine (MTA), which can be recycled back to L-methionine in many organisms, but not in E. coli (see pathway S-methyl-5'-thioadenosine degradation IV).

Inhibition of E. coli adenosylmethionine decarboxylase by spermidine appears to be the most significant regulator of polyamine biosynthesis, probably limiting it when the intracellular spermidine concentration becomes excessive. In E. coli most intracellular spermidine is bound to nucleic acids and phospholipids. Reviewed in [PMID 3157043].

Review: Charlier, D. and N. Glansdorff (2004) "Biosynthesis of Arginine and Polyamines." EcoSal 3.6.1.10
